# Tetraacylated phosphatidyl-myo-inositol pentamannoside
KEGG glycan G13113
Also called: Ac2PIM5; (Man)5 (acyl)2 (Ino-P)1

[Properties]
* Composition: (Man)5 (acyl)2 (Ino-P)1

[Pathways]
* Lipoarabinomannan (LAM) biosynthesis (map00571)
* Tuberculosis (map05152)

[References]
* Guerin ME et al. Molecular basis of phosphatidyl-myo-inositol mannoside biosynthesis and regulation in mycobacteria. J Biol Chem 285:33577-83 (2010) PMID:20801880
